RBBP4
Organism: Homo sapiens

Complexes listed under this subunit:
- RBBP4 x2 [PDB; PDB:7m40]
- RBBP4, PHF6 [PDB; PDB:4r7a]
- RBBP4, SUZ12 [PDB; PDB:5wak]
- RBBP4, BCL11A [PDB; PDB:5vtb]
- RBBP4 x2, ZFPM1 x2 [PDB; PDB:2xu7]
- RBBP4 x2, SALL4 x2 [PDB; PDB:5xwr]
- RBBP4 x2, AEBP2 x2 [PDB; PDB:5y1u]
- MECOM x2, RBBP4 x2 [PDB; PDB:6bw3]
- RBBP4 x2, ZNF827 x2 [PDB; PDB:5xxq]
- RBBP4 x2, PRDM16 x2 [PDB; PDB:6bw4]
- RBBP4 x2, ZNF512B x2 [PDB; PDB:8tx8]
- PRC2: EED, RBBP4, SUZ12, EZH2 [SPIKE]
- RBBP4, LIN9, LIN37 [PDB; PDB:7n40, PDB:7r1d]
- EED, RBBP4, SUZ12, EZH1 [PDB; PDB:7ksr, PDB:7ktp]
- RBBP4 x2, SUZ12 x2, AEBP2 x2, JARID2 x2 [PDB; PDB:5wai]
- RBBP4 x2, SUZ12 x2, PHF19 x2, JARID2 x2 [PDB; PDB:6nq3]
- HAT-B complex: HAT1, RBBP4, RBBP7 [Compleat; PMID 14761951]
- inactive hNURF: RBBP4, BPTF, RBBP7 [Compleat; PMID 15310751]
- HT_SC_Cluster168: RRM2, RBBP4, RBBP7, RRM2B, DCAF5 [Compleat]
- EED, RBBP4, SUZ12, EZH2, RBBP7, AEBP2, EZH1, JARID2 [KEGG-MEDICUS]
- NURF complex: SMARCA5, SMARCA1, RBBP4, BPTF, BACC1, HMGXB4 [Compleat]
- PHF1, EED, RBBP4, SUZ12, EZH2, RBBP7, PHF19, EZH1, MTF2 [KEGG-MEDICUS]
- HDAC2-c: MBD3, RBBP4, MTA1, CHD4, RBBP7, HDAC2 [Compleat; PMID 11102443]
- MTA1 complex: MBD3, RBBP4, MTA1, RBBP7, Q6IT96, HDAC2 [CORUM; PMID 12920132]
- MTA1-HDAC core complex: RBBP4, MTA1, RBBP7, Q6IT96, HDAC2 [CORUM; PMID 12920132]
- LINC core complex: RBBP4, LIN52, LIN9, LIN54, LIN37 [CORUM, Compleat; PMID 17671431]
- NuRD.1 complex: MBD3, RBBP4, MTA1, CHD4, RBBP7, Q6IT96, HDAC2, MTA3 [CORUM; PMID 9885572]
- RBBP4 x2, MTA1 x2 [PDB; PDB:4pbz, PDB:6zrd, PDB:4pby, PDB:6zrc, PDB:5fxy, PDB:4pc0, PDB:6g16]
- HDAC2-asscociated core complex: MTA2, MBD3, RBBP4, CHD3, RBBP7, GATAD2A, HDAC2 [CORUM; PMID 11102443]
- LINC complex, S-phase: MYBL2, RBL1, RBBP4, LIN52, LIN9, LIN54, LIN37 [CORUM, Compleat; PMID 17671431]
- Polycomb repressive complex 2 (PRC 2): EED, RBBP4, SUZ12, EZH2, RBBP7 [CORUM, Compleat; PMID 12435631]
- chromatin assembly complex: RBBP4, CHAF1A, CHAF1B, RBBP7, DCAF10, WDR59, WDR24 [Compleat; PMID 9030687]
- LINC complex, quiescent cells: RBL2, RBBP4, E2F4, LIN52, LIN9, LIN54, LIN37 [CORUM, Compleat; PMID 17671431]
- HNuRF: SMARCA1, RBBP4, BPTF, RBBP7 [CORUM, Compleat, ComplexPortal, SIGNOR; PMID 14609955, 14755292, 15640247]
- HDAC2-asscociated core complex: MTA2, MBD3, RBBP4, CHD3, RBBP7, GATAD2A, GATAD2B, HDAC2 [Compleat; PMID 11102443]
- Polycomb repressive complex 2: EED, RBBP4, SUZ12, EZH2, AEBP2 [CORUM, Compleat, PDB, SIGNOR; PMID 12351676; PDB:8eqv]
- ESC/E(Z) complex: EED, RBBP4, SUZ12, EZH2, RBBP7, AEBP2, HDAC2, EZH1, JARID2, SIRT1 [Compleat; PMID 15684044, 15385962]
- Polycomb repressive complex 2.1, EZH1-RBBP4-PCL2-EPOP variant: EPOP, EED, RBBP4, SUZ12, EZH1, MTF2 [ComplexPortal; PMID 33514705, 14755292, 35800061; PDB:7KTP]
- Polycomb repressive complex 2.1, EZH1-RBBP4-PCL1-EPOP variant: EPOP, PHF1, EED, RBBP4, SUZ12, EZH1 [ComplexPortal; PMID 33514705, 14755292, 35800061; PDB:7KTP]
- Polycomb repressive complex 2.1, EZH1-RBBP4-PCL3-EPOP variant: EPOP, EED, RBBP4, SUZ12, PHF19, EZH1 [ComplexPortal; PMID 33514705, 14755292, 35800061; PDB:7KTP]
- Polycomb repressive complex 2.1, EZH1-RBBP4-PCL2-PALI1 variant: EED, RBBP4, SUZ12, EZH1, LCOR, MTF2 [ComplexPortal; PMID 33514705, 14755292, 35800061; PDB:7ktp]
- Polycomb repressive complex 2.1, EZH1-RBBP4-PCL1-PALI1 variant: PHF1, EED, RBBP4, SUZ12, EZH1, LCOR [ComplexPortal; PMID 33514705, 14755292, 35800061; PDB:7KTP]
- Polycomb repressive complex 2.1, EZH1-RBBP4-PCL3-PALI1 variant: EED, RBBP4, SUZ12, PHF19, EZH1, LCOR [ComplexPortal; PMID 33514705, 14755292, 35800061; PDB:7KTP]
- Myb-MuvB transcriptional activation complex: MYBL2, RBBP4, LIN52, LIN9, LIN54, LIN37 [ComplexPortal; PMID 30224471, 22391450, 14755292, 35082292; PDB:7n40, PDB:6C48]
- BRG1-SIN3A complex: ARID1A, PRMT5, ACTL6A, SMARCA4, RBBP4, SMARCB1, SMARCD3, SMARCC2, HDAC2, SMARCC1, SMARCD2, SMARCE1, SMARCD1, SIN3A [CORUM, Compleat; PMID 11238380]
- Polycomb repressive complex 2.2, EZH1-RBBP4 variant: EED, RBBP4, SUZ12, AEBP2, EZH1, JARID2 [ComplexPortal, PDB; PMID 33514705, 14755292, 34680880; PDB:7KTP, PDB:7kso, PDB:7KSR, PDB:7KSO]
- Myb-MuvB-FOXM1 transcriptional activation complex: MYBL2, FOXM1, RBBP4, LIN52, LIN9, LIN54, LIN37 [ComplexPortal; PMID 30224471, 22391450, 14755292, 35082292, 32559189; PDB:7n40, PDB:6C48]
- DREAM transcriptional repressor complex, RBL2 variant: RBL2, RBBP4, TFDP1, TFDP2, E2F5, E2F4, LIN52, LIN9, LIN54, LIN37 [ComplexPortal; PMID 14755292, 35082292, 23842645; PDB:7n40, PDB:5TUU]
- DREAM transcriptional repressor complex, RBL1 variant: RBL1, RBBP4, TFDP1, TFDP2, E2F5, E2F4, LIN52, LIN9, LIN54, LIN37 [ComplexPortal; PMID 14755292, 35082292, 23842645; PDB:7n40, PDB:5TUV, PDB:5TUU]
- Chromatin assembly complex (CAF-1 complex): RBBP4 x2, CHAF1A x2, CHAF1B x2 [CORUM, Compleat, ComplexPortal, PDB, SPIKE; PMID 14519857, 10322140, 14755292, 37616371, 8858152, 9614144, 7600578; PDB:7y5k, PDB:7y5l, PDB:7y5o]
- Polycomb repressive complex 2.1, EZH2-RBBP4-PCL2-EPOP variant: EPOP, EED, RBBP4, SUZ12, EZH2, MTF2 [ComplexPortal; PMID 33514705, 14755292, 35800061; PDB:6LO2, PDB:5H24, PDB:5H17, PDB:5H15, PDB:5H19, PDB:5H25, PDB:5H14, PDB:5WG6]
- Polycomb repressive complex 2.1, EZH2-RBBP4-PCL1-EPOP variant: EPOP, PHF1, EED, RBBP4, SUZ12, EZH2 [ComplexPortal; PMID 33514705, 14755292, 35800061; PDB:6LO2, PDB:5H24, PDB:5H17, PDB:5H15, PDB:5H19, PDB:5H25, PDB:5H14, PDB:5WG6]
- Polycomb repressive complex 2.1, EZH2-RBBP4-PCL1-PALI1 variant: PHF1, EED, RBBP4, SUZ12, EZH2, LCOR [ComplexPortal; PMID 33514705, 14755292, 35800061; PDB:6LO2, PDB:5H24, PDB:5H17, PDB:5H15, PDB:5H19, PDB:5H25, PDB:5H14, PDB:5WG6]
- Polycomb repressive complex 2.1,EZH2-RBBP4-PCL3-PALI1 variant: EED, RBBP4, SUZ12, EZH2, PHF19, LCOR [ComplexPortal; PMID 33514705, 14755292, 35800061; PDB:6LO2, PDB:5H24, PDB:5H17, PDB:5H19, PDB:5H25, PDB:5H15, PDB:5WG6, PDB:5H14]
- Polycomb repressive complex 2.1, EZH2-RBBP4-PCL2-PALI1 variant: EED, RBBP4, SUZ12, EZH2, LCOR, MTF2 [ComplexPortal; PMID 33514705, 14755292, 35800061; PDB:6LO2, PDB:5H24, PDB:5H17, PDB:5H15, PDB:5H19, PDB:5H25, PDB:5H14, PDB:5WG6]
- Polycomb repressive complex 2.1, EZH2-RBBP4-PCL3-EPOP variant: EPOP, EED, RBBP4, SUZ12, EZH2, PHF19 [ComplexPortal; PMID 33514705, 14755292, 35800061; PDB:7QJU, PDB:6LO2, PDB:5H24, PDB:5H17, PDB:5H15, PDB:5H19, PDB:5H25, PDB:5H14]
- Polycomb repressive complex 2.2, EZH2-RBBP4 variant: EED, RBBP4, SUZ12 x3, EZH2 x2, AEBP2, JARID2 x2 [ComplexPortal, PDB; PMID 14755292, 29348366, 27121947, 34680880; PDB:6LO2, PDB:5H24, PDB:5H17, PDB:9dch, PDB:5H15, PDB:5H19, PDB:5LS6, PDB:9c8u]